# P-type Cu+ transporter
KEGG ortholog K17686
Symbol: copA, ctpA, ATP7
EC: 7.2.2.8

Pathways
Platinum drug resistance (map01524)
MAPK signaling pathway - plant (map04016)
Mineral absorption (map04978)

Diseases
Menkes syndrome (H00209)
Wilson disease (H00210)
Spinal muscular atrophy (H00455)
Distal hereditary motor neuropathies (H00856)
Occipital horn syndrome (H01859)

Functional classification
Enzymes > 7. Translocases > 7.2  Catalysing the translocation of inorganic cations > 7.2.2  Linked to the hydrolysis of a nucleoside triphosphate > 7.2.2.8  P-type Cu+ transporter

Genes in model organisms
Homo sapiens (human): ATP7A, ATP7B
Mus musculus (house mouse): Atp7a, Atp7b
Drosophila melanogaster (fruit fly): ATP7
Caenorhabditis elegans (nematode): cua-1
Saccharomyces cerevisiae (budding yeast): CCC2
Arabidopsis thaliana (thale cress): HMA5, PAA1, PAA2, RAN1
Escherichia coli K-12 MG1655: copA
Bacillus subtilis subsp. subtilis 168: copA
Rattus norvegicus (rat): Atp7b, Atp7a
Danio rerio (zebrafish): atp7b, atp7a
Schizosaccharomyces pombe (fission yeast): ccc2
Oryza sativa japonica (Japanese rice): 4328448, HMA4, 4331814, HMA5, HMA9, 4345883
Mycobacterium tuberculosis H37Rv: ctpA
Pseudomonas aeruginosa PAO1: PA3920
Synechocystis sp. PCC 6803: sll1920

Cross-references
COG: COG2217
GO: 0043682
TC: 3.A.3.5 3.A.3.27

References
Vulpe C et al. Isolation of a candidate gene for Menkes disease and evidence that it encodes a copper-transporting ATPase. Nat Genet 3:7-13 (1993) PMID:8490659
Fan B and Rosen BP. Biochemical characterization of CopA, the Escherichia coli Cu(I)-translocating P-type ATPase. J Biol Chem 277:46987-92 (2002) doi:10.1074/jbc.M208490200
Leon-Torres A et al. CtpA, a putative Mycobacterium tuberculosis P-type ATPase, is stimulated by copper (I) in the mycobacterial plasma membrane. Biometals 28:713-24 (2015) doi:10.1007/s10534-015-9860-x
